Organism: Xanthomonas oryzae pv. oryzae (strain KACC10331 / KXO85)

Member: Glycerol-3-phosphate dehydrogenase [NAD(P)+], gene gpsA (XOO4198), UniProt Q5GV21, EC 1.1.1.94
  dihydroxyacetone phosphate + NADH + H(+) => sn-glycerol 3-phosphate + NAD(+) [RHEA:11092]
  dihydroxyacetone phosphate + NADPH + H(+) => sn-glycerol 3-phosphate + NADP(+) [RHEA:11096]
  Location: Cytoplasm
  Function: Catalyzes the reduction of the glycolytic intermediate dihydroxyacetone phosphate (DHAP) to sn-glycerol 3-phosphate (G3P), the key precursor for phospholipid synthesis.
  Evidence for the pathway: by sequence model

Pathway: glycerophospholipid metabolism (membrane lipid metabolism) in Xanthomonas oryzae pv. oryzae (strain KACC10331 / KXO85).
